Pathway: L-isoleucine biosynthesis
Organism: Escherichia coli O157:H7 (strain EC4115 / EHEC)

Class: Amino-acid biosynthesis

Sub-pathway: L-isoleucine from 2-oxobutanoate
Step 2 of 4: Ketol-acid reductoisomerase (NADP(+)), gene ilvC (ECH74115_5208), UniProt B5YY23, EC 1.1.1.86
  (2R)-2,3-dihydroxy-3-methylbutanoate + NADP(+) = (2S)-2-acetolactate + NADPH + H(+) [RHEA:22068]
  (2R,3R)-2,3-dihydroxy-3-methylpentanoate + NADP(+) = (S)-2-ethyl-2-hydroxy-3-oxobutanoate + NADPH + H(+) [RHEA:13493]
  Cofactors: Mg(2+)
  Evidence for the pathway: by sequence model
Step 3 of 4: Dihydroxy-acid dehydratase, gene ilvD (ECH74115_5205), UniProt B5YY20, EC 4.2.1.9
  (2R)-2,3-dihydroxy-3-methylbutanoate => 3-methyl-2-oxobutanoate + H2O [RHEA:24809]
  (2R,3R)-2,3-dihydroxy-3-methylpentanoate => (S)-3-methyl-2-oxopentanoate + H2O [RHEA:27694]
  Cofactors: [2Fe-2S] cluster, Mg(2+)
  Function: Functions in the biosynthesis of branched-chain amino acids. Catalyzes the dehydration of (2R,3R)-2,3-dihydroxy-3-methylpentanoate (2,3-dihydroxy-3-methylvalerate) into 2-oxo-3-methylpentanoate (2-oxo-3-methylvalerate) and of (2R)-2,3-dihydroxy-3-methylbutanoate (2,3-dihydroxyisovalerate) into 2-oxo-3-methylbutanoate (2-oxoisovalerate), the penultimate precursor to L-isoleucine and L-valine, respectively.
  Evidence for the pathway: by sequence model
